Volatile oil from Saussurea lappa exerts antitumor efficacy by inhibiting epithelial growth factor receptor tyrosine kinase-mediated signaling pathway in hepatocellular carcinoma
Volatile oil from Saussurea lappa exerts antitumor efficacy by inhibiting epithelial growth factor receptor tyrosine kinase-mediated signaling pathway in hepatocellular carcinoma. Xuejing Lin, et al. Oncotarget. 2016 Nov 29;7(48):79761-79773. PMC5346749, F7

VOSL exerts antitumor efficacy by inhibiting EGFR signaling pathway in hepatocellular carcinoma. The correlative pathways PI3K/Akt and MEK/P38 were suppressed, which resulted in downregulation of MMP-9 and Caspase3.

Automatic matches of the figure's words to Homo sapiens gene names (unchecked): PIK3CG, PIK3CB, PIK3R4, PIK3CD, MAPK14, AKT2, PIK3CA, AKT3, MAP2K1, PIK3R3, PIK3R5, AKT1, MMP9, PIK3R6, EGFR, MAPK12, MAPK13, MAPK11, MAP2K2
